ASXL1: pathway-derived functional interactions
Reactome functional interaction network. Organism: Homo sapiens.

ASXL1 is acted on by [expression control] BATF, BRCA1, ETS1, JUN, NR3C1, SIX5, TCF12.
ASXL1 is functionally linked, without direction, to [same complex, shared input] BAP1.
ASXL1 is functionally linked, without direction, to [same complex] FOXK1, FOXK2, HCFC1, KDM1B, MBD5, MBD6, OGT, YY1.